5'-CIRP (cpd23527) in ModelSEED biochemistry

formula C5H8ClO7P, charge -2, mass 248.0; SMILES O=P([O-])([O-])O[C@@H]1O[C@H](CCl)[C@@H](O)[C@H]1O; InChIKey DGVIESZNPVJDPQ-AIHAYLRMSA-L

Synonyms: 5-chloro-5-deoxyribose 1-phosphate

MetaCyc CPD-12677

Formed in:
- Phosphate + 5-Deoxy-5-chloroadenosine <=> Adenine + 5'-CIRP (rxn22072, EC 2.4.2.1)
Consumed in:
- H2O + 5'-CIRP => Phosphate + 5-chloro-5-deoxy-D-ribose (rxn22073, EC 3.1.3.-)